IMP biosynthesis via de novo pathway in Geobacter sp. (strain M21)

Class: Purine metabolism

Sub-pathway: 5-amino-1-(5-phospho-D-ribosyl)imidazole from N(2)-formyl-N(1)-(5-phospho-D-ribosyl)glycinamide
Step 2 of 2: Phosphoribosylformylglycinamidine cyclo-ligase, gene purM (GM21_1817), UniProt C6E6M9, EC 6.3.3.1
  2-formamido-N(1)-(5-O-phospho-beta-D-ribosyl)acetamidine + ATP = 5-amino-1-(5-phospho-beta-D-ribosyl)imidazole + ADP + phosphate + H(+) [RHEA:23032]
  Location: Cytoplasm
  Evidence for the pathway: by sequence model

Sub-pathway: 5-amino-1-(5-phospho-D-ribosyl)imidazole-4-carboxamide from 5-amino-1-(5-phospho-D-ribosyl)imidazole-4-carboxylate
Step 1 of 2: Phosphoribosylaminoimidazole-succinocarboxamide synthase, gene purC (GM21_1708), UniProt C6E6C1, EC 6.3.2.6
  5-amino-1-(5-phospho-D-ribosyl)imidazole-4-carboxylate + L-aspartate + ATP = (2S)-2-[5-amino-1-(5-phospho-beta-D-ribosyl)imidazole-4-carboxamido]succinate + ADP + phosphate + 2 H(+) [RHEA:22628]
  Evidence for the pathway: by sequence model

Sub-pathway: 5-formamido-1-(5-phospho-D-ribosyl)imidazole-4-carboxamide from 5-amino-1-(5-phospho-D-ribosyl)imidazole-4-carboxamide (10-formyl THF route)
Step 1 of 1: Bifunctional purine biosynthesis protein PurH, gene purH (GM21_3524), UniProt C6E5Z3, EC 2.1.2.3, 3.5.4.10
  (6R)-10-formyltetrahydrofolate + 5-amino-1-(5-phospho-beta-D-ribosyl)imidazole-4-carboxamide = 5-formamido-1-(5-phospho-D-ribosyl)imidazole-4-carboxamide + (6S)-5,6,7,8-tetrahydrofolate [RHEA:22192]
  IMP + H2O = 5-formamido-1-(5-phospho-D-ribosyl)imidazole-4-carboxamide [RHEA:18445]
  Evidence for the pathway: by sequence model

Sub-pathway: IMP from 5-formamido-1-(5-phospho-D-ribosyl)imidazole-4-carboxamide
Step 1 of 1: Bifunctional purine biosynthesis protein PurH, gene purH (GM21_3524), UniProt C6E5Z3, EC 2.1.2.3, 3.5.4.10
  (6R)-10-formyltetrahydrofolate + 5-amino-1-(5-phospho-beta-D-ribosyl)imidazole-4-carboxamide = 5-formamido-1-(5-phospho-D-ribosyl)imidazole-4-carboxamide + (6S)-5,6,7,8-tetrahydrofolate [RHEA:22192]
  IMP + H2O = 5-formamido-1-(5-phospho-D-ribosyl)imidazole-4-carboxamide [RHEA:18445]
  Evidence for the pathway: by sequence model
